Regulated entity: MXD4
Type: protein
Organism: Homo sapiens
Identifier: Q14582
Protein name: Max dimerization protein 4

Curated causal relations that act on it:
MAX (Protein max) up-regulates the activity of MXD4 by binding.
  Evidence (PMID 7954804; Homo sapiens; 2): the role MAX plays in transcription is thought to be primarily as a cofactor for DNA binding. In this capacity, however, it appears to be essential for most, if not all, the known biological activities of MYC. MAX also functions as a cofactor for DNA binding for a group of bHLHZip proteins related to MYC, including MNT, MXD1-4 (formerly Mad1, Mxi1, Mad3 and Mad4), and MGA. Like MYC, these proteins do not homodimerize and appear to be incapable of binding DNA on their own, but when bound to MAX, they recognize E-box sequences.

SMC3 (Structural maintenance of chromosomes protein 3) down-regulates the activity of MXD4 by binding.
  Evidence (PMID 9528857; Chlorocebus aethiops, CV-1 cell; 2): We identified a novel ZIP-containing protein, Mmip1 (Mad member interacting protein 1) that strongly dimerizes with all four Mad members, but not with c-myc. Mmip1 can inhibit DNA binding by Max-Mad heterodimers and, in vivo, can reverse the suppressive e ects of Mad proteins on c-myc functions.